Spry4 (MGI:MGI:1345144)
GO-CAM causal activity model. Organism: Mus musculus.

Annotated activities:
- Spry4 acts causally upstream of or within negative regulation of MAP kinase activity [PMID 16339969]
- Spry4 acts causally upstream of or within cellular response to leukemia inhibitory factor [PMID 20439489]
- Spry4 has protein binding; input Spry3 [PMID 16339969]
- Spry4 has protein binding; input Spry2 [PMID 16339969]
- Spry4 has protein binding; input Spry1 [PMID 16339969]
- Spry4 has protein binding; input Spry4 [PMID 16339969]
- Spry4 has protein binding; input Sos1 [PMID 16339969]